Candidate Homo sapiens genes, from OCR of the figure and alias matching: TRPC6, PGC, RGS2, RGS4, GATA4, SMAD2, SMAD3

Caption: cGMP-PKG signalling in the cardiomyocyte. cGMP is generated by NO stimulation of soluble guanylate cyclase (sGC) in the cytosol (left) or natriuretic peptide receptor (NPR) coupled particulate guanylate cyclase (pGC) activation at the cell membrane (right). PDE5, which is located at the z-discs, appears to mainly target sGC-synthetized cGMP. PKG attenuates G-protein-coupled signalling (GPCR) via phosphorylation of regulator of G-protein signalling (RGS). Studies suggest that this happens through both sGC- and pGC-activated PKG pools., NO-derived cGMP/PKG improves proteasomal function, dampens ischaemia- and doxorubicin-related damaging mitochondrial signalling,, and reduces activation of the maladaptive transcription factors NFAT and myocyte enhancer factor-2 (MEF2). NO/sGC/cGMP-activated PKG also phosphorylates several myofilament proteins effecting enhanced lusitropy and attenuated beta-adrenergic inotropy.– PKG stimulated by both cGMP generated via the pGC pathway at the cell membrane or PDE5 inhibition with sildenafil inhibits TRPC6. Calcium that enters the cell through TRPC6 partakes in myofilament activation and force generation (slow force response, SFR), and calcineurin (CaN)-NFAT signalling,, and possibly mitochondrial calcium and permeability transition. In addition, pGC-cGMP-stimulated PKG selectively enhances transcription factors that have been linked to cell survival and enhanced adaption, GATA-binding protein 4 (GATA4), and cAMP response element-binding protein (CREB). NP-stimulated cGMP is preferentially targeted by PDE9, which localizes close to t-tubules. Oxidation (ROS) attenuates PKG activation and protective signalling in the cardiomyocyte. Whether oxidative activation differs according to the source of cGMP/PKG remains to be determined. PKG prevents activation and nuclear transport of mothers against decapentaplegic homologue 3 (SMAD3) and hence TGFβ-related signalling in myofibroblasts., Whether this happens in cardiomyocytes and whether this is differentially impacted according to PKG generation are unclear. Please note that research into the cardiac targets of the PDE9-related cGMP-PKG signal is as yet limited, and many of the studies to date did not strictly differentiate between sGC- and pGC-regulated cGMP signalling. Future studies will reveal the amount of crosstalk between these functional compartments and the respective importance in varied pathophysiologies, and thus paint a more complete or modified picture of compartmentalized PKG-associated signalling.
Paper: Old dog, new tricks: novel cardiac targets and stress regulation by protein kinase G. Peter P. Rainer, et al. Cardiovasc Res. 2016 Jul 15;111(2):154-162. PMC4937204, F1
Pathway figure: cGMP-PKG signalling in the cardiomyocyte
